Lenacapavir
KEGG drug group DG03165

[Class]
  Antiviral
  DG03107  Anti-HIV agent
  Metabolizing enzyme substrate
  DG01633  CYP3A/CYP3A4 substrate
  DG02924  UGT substrate
  DG03183  UGT1A1 substrate
  Transporter substrate
  DG01665  ABCB1 substrate

[Members]
  D12161  Lenacapavir (USAN/INN)
  D12162  Lenacapavir sodium (JAN/USAN)  <JP/US>

[Comment]
  ATC code: J05AX31
